EC 1.1.1.315: 11-cis-retinol dehydrogenase

Class: Oxidoreductases (EC 1.-.-.-) > Acting on the CH-OH group of donors (EC 1.1.-.-) > With NAD(+) or NADP(+) as acceptor (EC 1.1.1.-)
Reaction catalysed:
- 11-cis-retinol--[retinol-binding protein] + NAD(+) = 11-cis-retinal--[retinol-binding protein] + NADH + H(+)
Rhea reactions: 11-cis-retinol + NAD(+) = 11-cis-retinal + NADH + H(+) (RHEA:42060); 11-cis-retinol--[retinol-binding protein] + NAD(+) = 11-cis-retinal--[retinol-binding protein] + NADH + H(+) (RHEA:55668)
Comments:
- This enzyme, abundant in the retinal pigment epithelium, catalyzes the reduction of 11-cis-retinol to 11-cis-retinal while the substrate is bound to the retinal-binding protein.
- This is a crucial step in the regeneration of 11-cis-retinal, the chromophore of rhodopsin.
- The enzyme can also accept other cis forms of retinol.
Pathways recorded on its proteins:
- Cofactor metabolism; retinol metabolism (6)

Swiss-Prot proteins (6 in 4 organisms):
- Bos taurus (Bovine): RDH5 (Q27979)
- Homo sapiens (Human): RDH16 (O75452), RDH5 (Q92781)
- Mus musculus (Mouse): Rdh16 (O54909), Rdh5 (O55240)
- Rattus norvegicus (Rat): Rdh16 (P50170)
